Pathway figure: Summary of statin‐mediated peroxisome proliferator‐activated receptor G (PPARG) activation in macrophages
Paper: Thiazolidinedione‐independent activation of peroxisome proliferator‐activated receptor γ is a potential target for diabetic macrovascular complications. Takeshi Matsumura, et al. J Diabetes Investig. 2012 Feb 20;3(1):11-23. PMC4014927, Figure 2
Candidate Homo sapiens genes, from OCR of the figure and alias matching: RHO, CDC42, ABCA1

Caption: Summary of statin‐mediated peroxisome proliferator‐activated receptor γ (PPARγ) activation in macrophages. When treated with statins, farnesyl pyrophosphate (FPP) and geranylgeranyl pyrophosphate (GGPP) are downregulated by inhibition of the mevalonate pathway, thereby inhibiting geranylgeranylation and farnesylation, and the subsequent translocation of RhoA and Cdc42. The suppression of RhoA and Cdc42 translocation abrogates the RhoA and Cdc42 signaling pathways, thereby inducing p38 mitogen‐activated protein kinase (MAPK)‐dependent cyclooxygenase‐2 (COX‐2) production. In addition, small G protein‐independent extracellular signal‐regulated kinase 1/2 (ERK1/2) activation mediated by the suppression of geranylgeranylation and farnesylation is also involved in COX‐2 production. Overexpression of COX‐2 produces intracellular 15d‐PGJ2, which activates PPARγ. The activation of PPARγ mediates the downregulation of TNF‐α and MCP‐1 mRNA expression by inactivating AP‐1 and NF‐κB, and upregulating ABCA1. AA, arachidonic acid; ABCA1, adenosine triphosphate‐binding cassette transporter A1; AP‐1, activator protein‐1; HMG‐CoA, 3‐hydroxy‐3‐methylglutaryl coenzyme A; 15d‐PGJ2, 15‐deoxy‐Δ12,14‐prostaglandin J2; MCP‐1, monocyte chemoattractant protein‐1; NF‐κB, nuclear factor‐κB; TNF‐α, tumor necrosis factor‐α.
